PSMC5: innate immunity interactions
Curated in InnateDB. Organism: Homo sapiens.

- PTGS2 physically associates with PSMC5 (physical association). coimmunoprecipitation, epithelial cell, cervical cancer cell line, PMID 17429597
- RORA physically associates with PSMC5 (physical association). two hybrid, PMID 15604093